Stat2: innate immunity interactions
Curated in InnateDB. Organism: Mus musculus.

Cd274 interacts with Stat2 (physical association; Stat2 dna). chromatin immunoprecipitation assay, monocyte, bone marrow, PMID 21343618
Cmpk2 interacts with Stat2 (physical association; Stat2 dna, Cmpk2 dna). chromatin immunoprecipitation assay, monocyte, bone marrow, PMID 21343618
Complex of 3 interactors (physical association; Mx2 dna). chromatin immunoprecipitation assay, macrophage, femur, PMID 26882544
Complex of 4 interactors (physical association). chromatin immunoprecipitation assay, fibroblast, embryonic fibroblast cell line, PMID 24413774
Complex of 4 interactors (physical association; Cxcl10 dna). electrophoretic mobility supershift assay, peritoneal macrophage, PMID 11310846; chromatin immunoprecipitation assay, fibroblast, embryonic fibroblast cell line, PMID 24413774
Complex of 4 interactors (physical association; Ifit1 dna). chromatin immunoprecipitation assay, fibroblast, embryonic fibroblast cell line, PMID 24413774
Complex of 4 interactors (physical association; Igtp dna). chromatin immunoprecipitation assay, fibroblast, embryonic fibroblast cell line, PMID 24413774
Complex of 4 interactors (physical association; Irf1 dna). chromatin immunoprecipitation assay, fibroblast, embryonic fibroblast cell line, PMID 24413774
Complex of 4 interactors (physical association; Irf9 dna, Adar dna). electrophoretic mobility supershift assay, embryonic fibroblast cell line, PMID 17332413
Complex of 4 interactors (physical association; Irf9 dna, Cxcl10 dna). electrophoretic mobility supershift assay, peritoneal macrophage, PMID 11310846; chromatin immunoprecipitation assay, fibroblast, embryonic fibroblast cell line, PMID 24413774
Complex of 4 interactors (physical association; Socs1 dna). chromatin immunoprecipitation assay, fibroblast, embryonic fibroblast cell line, PMID 24413774
Dusp28 interacts with Stat2 (physical association; Stat2 dna, Dusp28 dna). chromatin immunoprecipitation assay, monocyte, bone marrow, PMID 21343618
EIF2AK2 physically interacts with Stat2 (physical interaction; EIF2AK2 dna). affinity chromatography technology, embryonic fibroblast cell line, PMID 12954221
EP300 interacts with Stat2 (physical association). anti tag coimmunoprecipitation, embryonic kidney cell line, PMID 10464260; affinity chromatography technology, PMID 10464260
Ep300 interacts with Stat2 (physical association). pull down, embryonic fibroblast cell line, PMID 10464260
Il15 interacts with Stat2 (physical association; Stat2 dna, Il15 dna). chromatin immunoprecipitation assay, monocyte, bone marrow, PMID 21343618
Nfkb1 interacts with Stat2 (transcriptional regulation; Stat2 dna). electrophoretic mobility supershift assay, monocyte, ascites, PMID 21343618; chromatin immunoprecipitation assay, monocyte, bone marrow, PMID 21343618
Oas1a interacts with Stat2 (physical association; Oas1a dna). chromatin immunoprecipitation assay, macrophage, bone marrow, PMID 21379341
Oas1b interacts with Stat2 (physical association; Oas1b dna). chromatin immunoprecipitation assay, macrophage, bone marrow, PMID 21379341
Stat2 interacts with Adar (physical association; Adar dna). chromatin immunoprecipitation assay, fibroblast, embryonic fibroblast cell line, PMID 26335850
Stat2 interacts with Gbp2 (physical association; Stat2 dna, Gbp2 dna). chromatin immunoprecipitation assay, monocyte, bone marrow, PMID 21343618
Stat2 interacts with Ifi47 (physical association; Stat2 dna, Ifi47 dna). chromatin immunoprecipitation assay, monocyte, bone marrow, PMID 21343618
Stat2 interacts with Irf7 (physical association; Irf7 dna). chromatin immunoprecipitation assay, macrophage, bone marrow, PMID 21379341; chromatin immunoprecipitation assay, macrophage, femur, PMID 26882544
Stat2 interacts with Lgals3bp (physical association; Stat2 dna). chromatin immunoprecipitation assay, monocyte, bone marrow, PMID 21343618
Stat2 interacts with Mx2 (physical association; Mx2 dna). chromatin immunoprecipitation assay, macrophage, femur, PMID 26882544
Stat2 interacts with Stat3 (physical association). chromatin immunoprecipitation assays, pituitary gland tumor cell line, PMID 18927629
Stat2 interacts with Trim21 (physical association; Stat2 dna, Trim21 dna). chromatin immunoprecipitation assay, monocyte, bone marrow, PMID 21343618
Stat2 physically associates with Stat2 (physical association; Stat2 dna, Stat2 dna). chromatin immunoprecipitation assay, monocyte, bone marrow, PMID 21343618
Tap1 interacts with Stat2 (physical association; Stat2 dna, Tap1 dna). chromatin immunoprecipitation assay, monocyte, bone marrow, PMID 21343618
Tcea1 interacts with Stat2 (physical association; Stat2 dna). chromatin immunoprecipitation assay, monocyte, bone marrow, PMID 21343618
Tlr9 interacts with Stat2 (physical association; Tlr9 dna). electrophoretic mobility supershift assay, macrophage, ascites, PMID 16301648
Trp53 interacts with Stat2 (physical association; Trp53 dna). chromatin immunoprecipitation assays, embryonic fibroblast cell line, PMID 12872134